A biochemical reaction

Equation
2 Mycothiol + NADP+ <=> Mycothione + NADPH + H+

Compounds
* NADPH (C00005, C21H30N7O17P3)
* NADP+ (C00006, C21H29N7O17P3)
* H+ (C00080, H)

Substrate-product pairs
* NADPH / NADP+ (RC00001)

The reaction described above: mycothiol:NAD(P)+ oxidoreductase
KEGG reaction R06290

Enzymes
* mycothione reductase (EC 1.8.1.15)

Comment
* Same as: R05716
